L-glutamate gamma-semialdehyde dehydrogenase
Rhea reaction RHEA:16417

Enzyme classification: EC 1.2.1.88, L-glutamate gamma-semialdehyde dehydrogenase
Equation: (S)-1-pyrroline-5-carboxylate + NAD(+) + 2 H2O = L-glutamate + NADH + H(+)
Left side:
- (S)-1-pyrroline-5-carboxylate: CHEBI:17388; formula C5H6NO2, charge -1; SMILES O=C([O-])[C@@H]1CCC=N1
- NAD(+) [NAD(1−)]: CHEBI:57540; formula C21H26N7O14P2, charge -1; SMILES NC(=O)c1ccc[n+]([C@@H]2O[C@H](COP(=O)([O-])OP(=O)([O-])OC[C@H]3O[C@@H](n4cnc5c(N)ncnc54)[C@H](O)[C@@H]3O)[C@@H](O)[C@H]2O)c1
- 2 x H2O [water]: CHEBI:15377; formula H2O, charge 0; SMILES O
Right side:
- L-glutamate [L-glutamate(1−)]: CHEBI:29985; formula C5H8NO4, charge -1; SMILES [NH3+][C@@H](CCC(=O)[O-])C(=O)[O-]
- NADH [NADH(2−)]: CHEBI:57945; formula C21H27N7O14P2, charge -2; SMILES NC(=O)C1=CN([C@@H]2O[C@H](COP(=O)([O-])OP(=O)([O-])OC[C@H]3O[C@@H](n4cnc5c(N)ncnc54)[C@H](O)[C@@H]3O)[C@@H](O)[C@H]2O)C=CC1
- H(+) [hydron]: CHEBI:15378; formula H, charge 1; SMILES [H+]
Reaction SMILES (left to right): [H][C@@]1(C(=O)[O-])CCC=N1.NC(=O)C1=CC=C[N+]([C@@H]2O[C@H](COP(=O)([O-])OP(=O)([O-])OC[C@H]3O[C@@H](N4C=NC5=C4N=CN=C5N)[C@H](O)[C@@H]3O)[C@@H](O)[C@H]2O)=C1.[H]O[H].[H]O[H]>>[NH3+][C@@H](CCC(=O)[O-])C(=O)[O-].NC(=O)C1=CN([C@@H]2O[C@H](COP(=O)([O-])OP(=O)([O-])OC[C@H]3O[C@@H](N4C=NC5=C4N=CN=C5N)[C@H](O)[C@@H]3O)[C@@H](O)[C@H]2O)C=CC1.[H+]
Status: approved, chemically balanced.
Cross-references: EcoCyc PYRROLINECARBDEHYDROG-RXN; MetaCyc PYRROLINECARBDEHYDROG-RXN; KEGG R00707
Comment: Multi-step reaction: RHEA:30235 + RHEA:28234

Enzymes curated in Swiss-Prot (1 proteins, 1 organisms):
- Arabidopsis thaliana (Mouse-ear cress): ALDH12A1, Delta-1-pyrroline-5-carboxylate dehydrogenase 12A1, mitochondrial (Q8VZC3; physiological direction left-to-right; experimental; PMID:11532180)

Literature: PMID:11532180
